Antineoplastic Agents, Alkylating
Homo sapiens, Comparative Toxicogenomics Database, MeSH D018906

Antineoplastic Agents, Alkylating results in increased expression of protein:
- H2AX (PMID 21500194)

Interactions in context:
- MGMT protein affects the susceptibility to Antineoplastic Agents, Alkylating (PMID 15870861, 16033832)
